Ligand: BLU-9931
Type: synthetic organic

Targets:
1. fibroblast growth factor receptor 1 [FGFR1] (inhibitor, inhibition; pIC50 6.2; human; PMID 25776529)
2. fibroblast growth factor receptor 2 [FGFR2] (inhibitor, inhibition; pIC50 6.3; human; PMID 25776529)
3. fibroblast growth factor receptor 3 [FGFR3] (inhibitor, inhibition; pIC50 6.8; human; PMID 25776529)
4. fibroblast growth factor receptor 4 [FGFR4] (inhibitor, irreversible inhibition, selective; pIC50 8.5; human; PMID 25776529)